2-Bromomaleylacetate (cpd14965) in ModelSEED biochemistry

formula C6H3BrO5, charge -2, mass 235.0; SMILES O=C([O-])CC(=O)/C=C(/Br)C(=O)[O-]; InChIKey BUEHDPHFFMWTBP-DAFODLJHSA-L

KEGG C16249

Formed in:
- 2,6-Dibromohydroquinone => 2-Bromomaleylacetate (rxn07599)
Consumed in:
- NADH + 2-Bromomaleylacetate <=> NAD + HBr + Maleylacetate (rxn07595, EC 1.3.1.32)